# UPB1 regulon

Organism: Arabidopsis thaliana
Source: AGRIS AtRegNet

Activated targets (3):
- AT4G11290, Peroxidase superfamily protein: direct, PMID 21074051
- AT4G16270, peroxidase superfamily protein: direct, PMID 21074051
- AT5G17820, Peroxidase superfamily protein: direct, PMID 21074051

Regulator gene: AT2G47270, transcription factor UPBEAT protein
